Target: NPAS3
Organism: Homo sapiens
Identifier: Q8IXF0
Protein name: Neuronal PAS domain-containing protein 3

Regulation collected from pathway and interaction resources:
1. FOXP3 (Forkhead box protein P3) regulates transcription of NPAS3 [HTRIdb; PMID 20554955]
2. NR1I2 (Nuclear receptor subfamily 1 group I member 2) induces transcription of NPAS3 [HTRI, HTRIdb, DoRothEA confidence D; PMID 19129222]

Intercellular roles and location: intracellular